CCR3 (Homo sapiens): relations recorded in Comparative Toxicogenomics Database
Pathway Commons computed the links between genes from records about chemicals. Many just mean that two genes share a chemical or a treatment in the cited papers.

CCR3 has its expression controlled by IL3; TNF.
CCR3 is affected by 9-cis-retinoic acid [PMID 16712875]; Arsenic [PMID 24675094]; CGP 52608 [PMID 28238834]; SB 203580 [PMID 37788752]; Selenium [PMID 21481475]; U-73122 [PMID 37788752]; acetylsalicylic acid [PMID 20022477]; all-trans-retinoic acid [PMID 19828696, 33167477]; aripiprazole [PMID 31476115]; benzo[a]pyrene [PMID 27901495]; cadmium atom [PMID 21481475]; cannabinoid [PMID 31250491]; dexamethasone [PMID 15931867]; emodin [PMID 37788752]; indometacin [PMID 11980903]; ozone [PMID 21945493, 28529118, 31476115, 35430440]; perfluorooctane-1-sulfonic acid [PMID 32790152]; phenylarsine oxide [PMID 11544337]; proanthocyanidin [PMID 12462994]; tacrolimus hydrate [PMID 15948978]; wortmannin [PMID 11544337].
CCR3 is in a complex with CCL11; CCL26; RORA.